Possible Homo sapiens genes, matched automatically to the figure's text: PIK3R3, PIK3R5, PIK3CG, PIK3CB, PIK3R4, GSK3A, SIRT1, GSK3B, PIK3R6, PIK3CD, PIK3CA

Caption: The effects of resveratrol on a simplified signaling pathway involved in metabolic control in the liver. Resveratrol increases expression of insulin receptor substrate 1 (IRS-1). Insulin receptor substrate 1, when stimulated by insulin, activates phosphoinositide 3-kinase (PI3K), which then activates AKT by phosphorylation at threonine 308 (phosphorylated AKT [pAKT]). Resveratrol also increases the expression of mammalian target of rapamycin (mTOR), which activates AKT by phosphorylation at serine 473. Activation of AKT enhances glycogen synthase activity by inhibiting its inhibitor, glycogen synthase kinase 3 (GSK3). Increased glycogen synthase activity increases glycogen production, facilitating increased movement of glucose into the liver from the circulation and reducing blood glucose levels. AKT activation also signals for forkhead box O1 (FOXO1) to be transported out of the nucleus. This prevents transcription of proteins needed for gluconeogenesis and thus reduces the level of gluconeogenesis, which diminishes the amount of glucose released from the liver, also reducing the blood glucose level.
Paper: Improving Glucose Metabolism With Resveratrol in a Swine Model of Metabolic Syndrome Through Alteration of Signaling Pathways in the Liver and Skeletal Muscle. Thomas A. Burgess, et al. Arch Surg. ;146(5):556-564. PMC3285438, Figure 6
Pathway figure: Effects of resveratrol on a simplified signaling pathway involved in metabolic control in the liver
